Organism: Homo sapiens

Regulation collected from pathway and interaction resources:
IL11 (Interleukin-11) activates [this complex] [CellChatDB, CellPhoneDB, DLRP, HPMR, ICELLNET, KEGG-MEDICUS; PMID 10504396, 10948192, 7670098, 9143707]
Signalling regulators without a cited paper, each activates [this complex]: CLCF1, CNTF, CTF1, IL13, IL27, IL31, IL6, LIF, OSM [KEGG-MEDICUS]

Intercellular roles and location: cell surface, ecm, extracellular, plasma membrane, plasma membrane transmembrane, receptor, secreted, transmembrane

Target: IL11RA+IL6ST
Identifier: complex of P40189_Q14626